Stemmadenine <=> Catharanthine
KEGG reaction R05854

Equation:
Stemmadenine <=> Catharanthine

Substrate-product pairs:
- Catharanthine / Stemmadenine (RC02025)

Pathways:
- Indole alkaloid biosynthesis (map00901)
- Biosynthesis of secondary metabolites (map01110)

Comment:
- unclear reaction
